Organism: Hahella chejuensis (strain KCTC 2396)

Sub-pathway: D-fructose 6-phosphate from N-acetylneuraminate
Step 5 of 5: Glucosamine-6-phosphate deaminase, gene nagB (HCH_06984), UniProt Q2S6X5, EC 3.5.99.6
  alpha-D-glucosamine 6-phosphate + H2O = beta-D-fructose 6-phosphate + NH4(+) [RHEA:12172]
  Evidence for the pathway: by sequence model

Pathway: N-acetylneuraminate degradation (amino-sugar metabolism) in Hahella chejuensis (strain KCTC 2396).
